sakuranetin biosynthesis

1 reaction in ModelSEED biochemistry, ordered through shared intermediates.

1. S-adenosyl-L-methionine:(2S)-5,7,4'-trihydroxyflavanone 7-O-methyltransferase (rxn16633): S-Adenosyl-L-methionine + Naringenin <=> S-Adenosyl-homocysteine + H+ + Sakuranetin. EC 2.1.1.232

Classes: Flavanone Biosynthesis; Phytoalexin Biosynthesis; Flavonoid Biosynthesis; Phenylpropanoid Derivative Biosynthesis; Secondary Metabolite Biosynthesis